Expression pattern of genes involved in early symbiotic nodulation
De novo transcriptome analysis of Medicago falcata reveals novel insights about the mechanisms underlying abiotic stress-responsive pathway. Zhenyan Miao, et al. BMC Genomics. 2015;16:818. PMC4615886, F4

Expression pattern of genes involved in early symbiotic nodulation. a Expression pattern of key genes under cold stress. b Expression pattern of key genes under dehydration stress. c Expression pattern of key genes under high salinity stress. Additional abbreviations are as follows: NFR (nod factor receptor); DMI (does not make infections); NSP (Nodulation signalling pathway); ERN (ERF required for nodulation); and ENOD (early nodule). Filled colours correspond with their degree of regulation by the stresses
